UMP biosynthesis via de novo pathway in Lachnoclostridium phytofermentans (strain ATCC 700394 / DSM 18823 / ISDg) (Clostridium phytofermentans)

Class: Pyrimidine metabolism

Sub-pathway: (S)-dihydroorotate from bicarbonate
Step 1 of 3: Carbamoyl phosphate synthase large chain, gene carB (Cphy_0541), UniProt A9KI94, EC 6.3.4.16, 6.3.5.5
  hydrogencarbonate + L-glutamine + 2 ATP + H2O = carbamoyl phosphate + L-glutamate + 2 ADP + phosphate + 2 H(+) [RHEA:18633]
  hydrogencarbonate + NH4(+) + 2 ATP = carbamoyl phosphate + 2 ADP + phosphate + 2 H(+) [RHEA:18029]
  Cofactors: Mg(2+), Mn(2+)
  Function: Large subunit of the glutamine-dependent carbamoyl phosphate synthetase (CPSase). CPSase catalyzes the formation of carbamoyl phosphate from the ammonia moiety of glutamine, carbonate, and phosphate donated by ATP, constituting the first step of 2 biosynthetic pathways, one leading to arginine and/or urea and the other to pyrimidine nucleotides. The large subunit (synthetase) binds the substrates ammonia (free or transferred from glutamine from the small subunit), hydrogencarbonate and ATP and carries out an ATP-coupled ligase reaction, activating hydrogencarbonate by forming carboxy phosphate which reacts with ammonia to form carbamoyl phosphate.
  Evidence for the pathway: by sequence model
Step 2 of 3: Aspartate carbamoyltransferase catalytic subunit, gene pyrB (Cphy_2750), UniProt A9KNJ3, EC 2.1.3.2
  carbamoyl phosphate + L-aspartate = N-carbamoyl-L-aspartate + phosphate + H(+) [RHEA:20013]
  Function: Catalyzes the condensation of carbamoyl phosphate and aspartate to form carbamoyl aspartate and inorganic phosphate, the committed step in the de novo pyrimidine nucleotide biosynthesis pathway.
  Evidence for the pathway: by sequence model

Sub-pathway: orotate from (S)-dihydroorotate (NAD(+) route)
Step 1 of 1: Dihydroorotate dehydrogenase B (NAD(+)), catalytic subunit, gene pyrD (Cphy_2286), UniProt A9KKR5, EC 1.3.1.14
  (S)-dihydroorotate + NAD(+) = orotate + NADH + H(+) [RHEA:13513]
  Cofactors: FMN
  Location: Cytoplasm
  Function: Catalyzes the conversion of dihydroorotate to orotate with NAD(+) as electron acceptor.

Sub-pathway: UMP from orotate
Step 1 of 2: Orotate phosphoribosyltransferase, gene pyrE (Cphy_2285), UniProt A9KKR4, EC 2.4.2.10
  orotidine 5'-phosphate + diphosphate = orotate + 5-phospho-alpha-D-ribose 1-diphosphate [RHEA:10380]
  Cofactors: Mg(2+)
  Evidence for the pathway: by sequence model
